ModelSEED biochemistry: EC 4.99.1

37 reactions.

H2O2 + Ciliatine => Phosphate + H+ + Aminoethanol
  R04248, rxn02962; EC 4.99.1.-; KEGG R04248
benzylglucosinolate aglycone => Sulfate + Benzyl thiocyanate
  RXN-12026.c, rxn22322; EC 4.99.1.M6; MetaCyc RXN-12026; Rhea 69312, 69313, 69314, 69315
Fe+2 + siroamide <=> 2 H+ + siroheme amide
  RXN-8213.c, rxn24696; EC 4.99.1.M1; MetaCyc RXN-8213
2-(2-phenylethyl)-thiohydroximate-O-sulfate => Sulfate + S + 2-phenylethyl cyanide
  unnamed reaction, rxn41023; EC 4.99.1.M4; MetaCyc RXN-18228
2-propenyl-thiohydroximate-O-sulfate => Sulfate + 2-(thiiran-2-yl)acetonitrile
  unnamed reaction, rxn41221; EC 4.99.1.M5; MetaCyc RXN-18221; Rhea 69252, 69253, 69254, 69255
H+ + 1,2,3-propanetriol 1,3-dinitrate + NADH-P-OR-NOP <=> Nitrite + 1-mononitroglycerin + NAD-P-OR-NOP
  unnamed reaction, rxn41527; EC 4.99.1.-; MetaCyc R202-RXN
Protoporphyrin + Fe+2 <=> Heme + 2 H+
  protoheme ferro-lyase (protoporphyrin-forming), rxn00224; EC 4.99.1.1; KEGG R00310; MetaCyc PROTOHEMEFERROCHELAT-RXN, RXN0-6258; BiGG FCLT, FCLTm; Rhea 22584, 22585, 22586, 22587; also called Ferrochelatase; Heme B synthesis reaction; Protoporphyrin ferro-lyase; ferro-protoporphyrin chelatase
Protoporphyrin + Fe+2 <=> Heme + 2 H+
  heme synthase, rxn20626; EC 4.99.1.1; KEGG R00310; MetaCyc PROTOHEMEFERROCHELAT-RXN, RXN0-6258; BiGG FCLT, FCLTm; Rhea 22584, 22585, 22586, 22587; also called Ferrochelatase; Heme B synthesis reaction; Protoporphyrin ferro-lyase; ferro-protoporphyrin chelatase; obsolete duplicate of rxn00224, rxn26363, rxn28098, rxn30378
Heme + 2 H+ <=> Protoporphyrin + Fe+2
  RXN0-6258.p, rxn26363; EC 4.99.1.1; KEGG R00310; MetaCyc PROTOHEMEFERROCHELAT-RXN, RXN0-6258; BiGG FCLT, FCLTm; Rhea 22584, 22585, 22586, 22587; also called Ferrochelatase; Heme B synthesis reaction; Protoporphyrin ferro-lyase; ferro-protoporphyrin chelatase; obsolete duplicate of rxn00224, rxn20626, rxn28098, rxn30378
Protoporphyrin + Fe+2 <=> Heme + 2 H+
  PROTOHEMEFERROCHELAT-RXN.d, rxn28098; EC 4.99.1.1; KEGG R00310; MetaCyc PROTOHEMEFERROCHELAT-RXN, RXN0-6258; BiGG FCLT, FCLTm; Rhea 22584, 22585, 22586, 22587; also called Ferrochelatase; Heme B synthesis reaction; Protoporphyrin ferro-lyase; ferro-protoporphyrin chelatase; obsolete duplicate of rxn00224, rxn20626, rxn26363, rxn30378
Protoporphyrin + Fe+2 <=> Heme + 2 H+
  Ferrochelatase, mitochondrial, rxn30378; EC 4.99.1.1; KEGG R00310; MetaCyc PROTOHEMEFERROCHELAT-RXN, RXN0-6258; BiGG FCLT, FCLTm; Rhea 22584, 22585, 22586, 22587; also called Ferrochelatase; Heme B synthesis reaction; Protoporphyrin ferro-lyase; ferro-protoporphyrin chelatase; obsolete duplicate of rxn00224, rxn20626, rxn26363, rxn28098
RHg+ <=> Hg2+ + RH
  alkylmercury mercuric-lyase (alkane-forming), rxn06405; EC 4.99.1.2; KEGG R03529; also called RHg+ mercuric-lyase; not balanced as written (CI:1)
Hg2+ + Methane => H+ + Methylmercury
  methylmercury mercuric-lyase (methane-forming), rxn16180; EC 4.99.1.2; dG'0 -30.3 +/- 2.1 kcal/mol (dGPredictor); KEGG R09339
H+ + RHg <=> Hg2+ + Alkanes
  alkylmercury mercuric-lyase, rxn19139; EC 4.99.1.2; MetaCyc ALKYLMERCURY-LYASE-RXN; Rhea 18777, 18778, 18779, 18780; also called alkylmercury lyase; alkylmercury mercuric-lyase (alkane-forming); organomercurial lyase; organomercury lyase
Acetate + Hg2+ + Benzene => H+ + Phenylmercury acetate
  (Aceto)phenylmercury lyase, rxn20744; EC 4.99.1.2; MetaCyc R581-RXN
Co2+ + Sirohydrochlorin <=> 2 H+ + Cobalt-precorrin 2
  sirohydrochlorin cobalt-lyase, rxn04045; EC 4.99.1.3; KEGG R05807; MetaCyc 4.99.1.3-RXN; Rhea 15893, 15894, 15895, 15896; also called CbiK; CbiX; CbiXS; anaerobic cobalt chelatase
Co2+ + Precorrin 2 <=> 5 H+ + Cobalt-precorrin 2
  precorrin-2 cobaltochelatase, rxn10600; EC 4.99.1.3; MetaCyc RXN-8759; BiGG PRE2COC, SHCHCC, SRCHCC; also called sirohydrochlorin cobaltochelatase; not balanced as written (CI:2)
Co2+ + Sirohydrochlorin <=> 2 H+ + Cobalt-precorrin 2
  anaerobic cobalt chelatase, rxn37661; EC 4.99.1.3; KEGG R05807; MetaCyc 4.99.1.3-RXN; Rhea 15893, 15894, 15895, 15896; also called CbiK; CbiX; CbiXS; cobalt-sirohydrochlorin cobalt-lyase (sirohydrochlorin-forming); obsolete duplicate of rxn04045
2 H+ => Co2+ + Sirohydrochlorin
  unnamed reaction, rxn41859; EC 4.99.1.3; MetaCyc 4.99.1.3-RXN; not balanced as written (MI:C:-42/Co:-1/H:-36/N:-4/O:-16|CI:8)
2 H+ + Siroheme <=> Sirohydrochlorin + Fe+2
  S-Adenosyl-L-methionine:uroporphyrin-III C-methyltransferase, rxn02056; EC 4.99.1.4; KEGG R02864; MetaCyc SIROHEME-FERROCHELAT-RXN; BiGG SHCHF; Rhea 24360, 24361, 24362, 24363; also called CysG; Met8P; SirB; siroheme ferro-lyase (sirohydrochlorin-forming)
Sirohydrochlorin + Fe+2 <=> 2 H+ + Siroheme
  sirohydrochlorin ferrochelatase, rxn28987; EC 4.99.1.4; KEGG R02864; MetaCyc SIROHEME-FERROCHELAT-RXN; BiGG SHCHF; Rhea 24360, 24361, 24362, 24363; also called CysG; Met8P; S-Adenosyl-L-methionine:uroporphyrin-III C-methyltransferase; SirB; obsolete duplicate of rxn02056
Aldoxime <=> H2O + H+ + R-CN
  Acetaldehyde oxime hydro-lyase, rxn02030; EC 4.99.1.5; KEGG R02827
Aliphatic aldoxime <=> H2O + Aliphatic nitrile
  aliphatic aldoxime hydro-lyase, rxn07453; EC 4.99.1.5
Aliphatic-Aldoximes <=> H2O + H+ + Aliphatic-Nitriles
  OxdA, rxn18963; EC 4.99.1.5; MetaCyc 4.99.1.5-RXN; also called aliphatic aldoxime dehydratase; aliphatic aldoxime hydro-lyase; aliphatic aldoxime hydro-lyase (aliphatic-nitrile-forming)
3-Indoleacetaldoxime => H2O + 3-Indoleacetonitrile
  3-Indoleacetaldoxime hydro-lyase, rxn02864; EC 4.99.1.6; KEGG R04093; MetaCyc RXN-19838; Rhea 23156, 23157, 23158, 23159; also called RXN-1403
(Z)-3-indoleacetaldoxime => H2O + 3-Indoleacetonitrile
  indole-3-acetaldehyde-oxime hydro-lyase, rxn23702; EC 4.99.1.6; MetaCyc RXN-1403, RXN-19841; also called (indol-3-yl)acetaldehyde-oxime hydro-lyase; (indol-3-yl)acetaldehyde-oxime hydro-lyase [(indol-3-yl)acetonitrile-forming]; 3-indoleacetaldoxime hydro-lyase; indole-3-acetaldoxime hydro-lyase
3-Indoleacetaldoxime => H2O + 3-Indoleacetonitrile
  RXN-1403, rxn30787; EC 4.99.1.6; KEGG R04093; MetaCyc RXN-19838; Rhea 23156, 23157, 23158, 23159; also called 3-Indoleacetaldoxime hydro-lyase; obsolete duplicate of rxn02864, rxn32604, rxn32608
3-Indoleacetaldoxime => H2O + 3-Indoleacetonitrile
  3-Indoleacetaldoxime hydro-lyase, rxn32604; EC 4.99.1.6; KEGG R04093; MetaCyc RXN-19838; Rhea 23156, 23157, 23158, 23159; also called RXN-1403; obsolete duplicate of rxn02864, rxn30787, rxn32608
3-Indoleacetaldoxime => H2O + 3-Indoleacetonitrile
  3-Indoleacetaldoxime hydro-lyase, rxn32608; EC 4.99.1.6; KEGG R04093; MetaCyc RXN-19838; Rhea 23156, 23157, 23158, 23159; also called RXN-1403; obsolete duplicate of rxn02864, rxn30787, rxn32604
(Z)-Phenylacetaldehyde oxime => H2O + Benzyl cyanide
  (Z)-phenylacetaldehyde-oxime hydro-lyase, rxn07454; EC 4.99.1.7; KEGG R07638; MetaCyc 4.99.1.7-RXN; Rhea 20069, 20070, 20071, 20072; also called (Z)-phenylacetaldehyde-oxime hydro-lyase (phenylacetonitrile-forming); OxdB; PAOx dehydratase; arylacetaldoxime dehydratase
phenylacetaldoxime <=> H2O + Benzyl cyanide
  (Z)-phenylacetaldehyde-oxime hydro-lyase, rxn32570; EC 4.99.1.7; not balanced as written (CPDFORMERROR)
2 Fe-protoporphyrin IX <=> beta-hematin
  heme detoxification protein, rxn21121; EC 4.99.1.8; MetaCyc RXN-10785; Rhea 53712, 53713, 53714, 53715; also called Fe3+:ferriprotoporphyrin IX ligase (beta-hematin-forming); HDP; heme ligase; hemozoin synthase
Coproporphyrin III + Fe+2 <=> 2 H+ + Fe-coproporphyrin III
  unnamed reaction, rxn46036; EC 4.99.1.9; MetaCyc RXN-17518; Rhea 49572, 49573, 49574, 49575
2 H+ + Chlorophyllide <=> Mg + Pheophorbide a
  chlorophyllide magnesium-lyase (pheophorbide-forming), rxn15901; EC 4.99.1.10; KEGG R09033; MetaCyc RXN-7739
2 H+ + Chlorophyllide <=> Mg + Pheophorbide a
  RXN-7739, rxn31902; EC 4.99.1.10; KEGG R09033; MetaCyc RXN-7739; also called chlorophyllide magnesium-lyase (pheophorbide-forming); obsolete duplicate of rxn15901
2 H+ + pyrrocorphinate <=> Ni2+ + Sirohydrochlorin
  unnamed reaction, rxn44776; EC 4.99.1.11; MetaCyc RXN-8059; Rhea 52796, 52797, 52798, 52799
pyridin-1-ium-3-thioamide-5-thiocarboxylate mononucleotide Ni pincer complex <=> H+ + Ni2+ + P2TMN
  unnamed reaction, rxn40863; EC 4.99.1.12; MetaCyc RXN-19051; not balanced as written (CI:1)